Curated chemical-gene interactions, Comparative Toxicogenomics Database
Organism: Rattus norvegicus

Interactions in context:
- the compound inhibits the reaction [3-(2-hydroxy-4-(1,1-dimethylheptyl)phenyl)-4-(3-hydroxypropyl)cyclohexanol results in increased expression of ARRB2 mRNA] (PMID 23174265)
- the compound inhibits the reaction [N-(piperidin-1-yl)-1-(2,4-dichlorophenyl)-1,4-dihydro-6-methylindeno(1,2-c)pyrazole-3-carboxamide results in increased expression of ARRB2 mRNA] (PMID 23174265)
- the compound inhibits the reaction [3-(2-hydroxy-4-(1,1-dimethylheptyl)phenyl)-4-(3-hydroxypropyl)cyclohexanol results in increased expression of HTR2A mRNA] (PMID 23151877)
- the compound inhibits the reaction [N-(piperidin-1-yl)-1-(2,4-dichlorophenyl)-1,4-dihydro-6-methylindeno(1,2-c)pyrazole-3-carboxamide results in increased expression of HTR2A mRNA] (PMID 23151877)

Compound: JTE 907 (MeSH C422645)
